Kinetic measurements of one enzymatic reaction
Canis familiaris: With NADH or NADPH as one donor, and incorporation of one atom of oxygen (EC 1.14.13), CYP2E1 (Q9MZY0). Source: Cytochrome P450 2E polymorphism in feline liver (PMID 16168565).
  - forward direction; tissue liver; rate law Michaelis-Menten; recombinant; pH 7.4, 37 °C; kcat 0.09883 ± 0.012 s^-1, concentration(unknown compound) 5e-08 to 1e-07 M, kcat/Km(Chlorzoxazone) 104 M^-1 s^-1, concentration(NADPH) 0.0005 M, concentration(Chlorzoxazone) 4e-05 to 0.0025 M, Km(Chlorzoxazone) 0.00095 M
Felis silvestris catus: With NADH or NADPH as one donor, and incorporation of one atom of oxygen (EC 1.14.13). Source: Cytochrome P450 2E polymorphism in feline liver (PMID 16168565).
  - forward direction; tissue liver; rate law Michaelis-Menten; pH 7.4, 37 °C; concentration(Chlorzoxazone) 4e-05 to 0.0025 M, concentration(NADPH) 0.0005 M, Km(Chlorzoxazone) 0.00018 M, kcat 0.2537 ± 0.03667 s^-1, kcat/Km(Chlorzoxazone) 1409 M^-1 s^-1, concentration(unknown compound) 5e-08 to 1e-07 M
Felis silvestris catus: With NADH or NADPH as one donor, and incorporation of one atom of oxygen (EC 1.14.13), CYP2E2 variant 2 (Q5KR51). Source: Cytochrome P450 2E polymorphism in feline liver (PMID 16168565).
  - forward direction; tissue liver; rate law Michaelis-Menten; recombinant; pH 7.4, 37 °C; kcat 0.05333 ± 0.008167 s^-1, concentration(NADPH) 0.0005 M, Km(Chlorzoxazone) 0.0011 M, concentration(Chlorzoxazone) 4e-05 to 0.0025 M, kcat/Km(Chlorzoxazone) 48.5 M^-1 s^-1, concentration(unknown compound) 5e-08 to 1e-07 M
Felis silvestris catus: With NADH or NADPH as one donor, and incorporation of one atom of oxygen (EC 1.14.13), CYP2E2 variant 1 (Q5KR52). Source: Cytochrome P450 2E polymorphism in feline liver (PMID 16168565).
  - forward direction; tissue liver; rate law Michaelis-Menten; recombinant; pH 7.4, 37 °C; concentration(Chlorzoxazone) 4e-05 to 0.0025 M, kcat/Km(Chlorzoxazone) 91.5 M^-1 s^-1, concentration(unknown compound) 5e-08 to 1e-07 M, concentration(NADPH) 0.0005 M, Km(Chlorzoxazone) 0.00088 M, kcat 0.0805 ± 0.0075 s^-1
Felis silvestris catus: With NADH or NADPH as one donor, and incorporation of one atom of oxygen (EC 1.14.13), CYP2E1 (Q5KR53). Source: Cytochrome P450 2E polymorphism in feline liver (PMID 16168565).
  - forward direction; tissue liver; rate law Michaelis-Menten; recombinant; pH 7.4, 37 °C; kcat 0.1467 ± 0.01433 s^-1, concentration(NADPH) 0.0005 M, Km(Chlorzoxazone) 0.00065 M, concentration(Chlorzoxazone) 4e-05 to 0.0025 M, kcat/Km(Chlorzoxazone) 225.7 M^-1 s^-1, concentration(unknown compound) 5e-08 to 1e-07 M
Homo sapiens: With NADH or NADPH as one donor, and incorporation of one atom of oxygen (EC 1.14.13), CYP2E1 (P05181). Source: Cytochrome P450 2E polymorphism in feline liver (PMID 16168565).
  - forward direction; tissue liver; rate law Michaelis-Menten; recombinant; pH 7.4, 37 °C; Km(Chlorzoxazone) 0.00107 M, concentration(unknown compound) 5e-08 to 1e-07 M, concentration(Chlorzoxazone) 4e-05 to 0.0025 M, concentration(NADPH) 0.0005 M, kcat/Km(Chlorzoxazone) 294 M^-1 s^-1, kcat 0.3145 ± 0.002167 s^-1
Homo sapiens: With reduced flavin or flavoprotein as one donor, and incorporation of one atom of oxygen (EC 1.14.14).
  - forward direction; rate law Competitive inhibition; recombinant; 37 °C; concentration(Mg2+) 0.01 M, concentration(unknown compound) 4e-08 M, concentration(Rosmarinate) 1e-07 to 0.0002 M, concentration(Chlorzoxazone) 3e-05 M, IC50(Rosmarinate) 6.1e-05 ± 1.56e-05 M, Ki(Rosmarinate) 4.24e-05 M, concentration(NADPH) 0.001 M

Reaction: H+ + NADPH + O2 + Chlorzoxazone <-> H2O + NADP+ + 6-Hydroxy-chlorzoxazone (SABIO-RK)
MetaNetX Reaction: MNXR130286